Automatic matches of the figure's words to Homo sapiens gene names (unchecked): SHE, GRB2, IGF2, IGF1, TSC2, BAD

Caption: Structures of the insulin/insulin-like growth factor (IGF) system. Insulin, IGF1, and IGF2 and their relatively high-affinity receptors, insulin receptor, IGF1 receptor, and IGF2 receptor, are shown. The relative affinity of each ligand for the receptors is represented by the arrow thickness. Insulin, IGF1, and IGF2 can cross-bind to their respective high-affinity receptors; however, due to its lower affinity, insulin does not seem to bind to the IGF2 receptor. Upon receptor binding, a structural change leads to activation of the intracellular tyrosine kinase domain and autophosphorylation. Two main signaling pathways are activated: the Akt/PKB and the Ras/MAPK pathways. Thus, IGF2 activates CREB and induces IGF2 transcription, increases synaptic density and spine maturation, activates the AKT-GSK3β signaling pathway, promotes neural precursor cell differentiation and proliferation, and induces IGF2 production in the hippocampus to improve memory ability. p, phosphorylation; Shc, adaptor protein p66; Grb2, growth factor receptor-bound protein 2; SOS, son of sevenless; CREB, cAMP-response element binding; GSK3β, glycogen synthase kinase-3β; TSC2, Tuberous sclerosis complex 2; BAD, Bcl-2-associated death; mTORC1, mammalian target of rapamycin complex 1
Paper: Role of insulin-like growth factor-2 in Alzheimer’s disease induced memory impairment and underlying mechanisms. Ruiqi Chen, et al. Front Cell Neurosci. 2024;18(NA). PMC11739150, F1
Pathway figure: Structures of the insulin/insulin-like growth factor (IGF) system
